Organism: Kluyveromyces lactis (strain ATCC 8585 / CBS 2359 / DSM 70799 / NBRC 1267 / NRRL Y-1140 / WM37) (Yeast) (Candida sphaerica)

Member: Ubiquinone biosynthesis protein COQ4, mitochondrial, gene COQ4 (KLLA0D18865g), UniProt Q6CQ92, EC 4.1.1.130
  a 4-hydroxy-3-methoxy-5-(all-trans-polyprenyl)benzoate + H(+) = a 2-methoxy-6-(all-trans-polyprenyl)phenol + CO2 [RHEA:81179]
  Cofactors: Zn(2+)
  Location: Mitochondrion inner membrane; Peripheral membrane protein; Matrix side
  Evidence for the pathway: by sequence model

Pathway: ubiquinone biosynthesis (cofactor biosynthesis) in Kluyveromyces lactis (strain ATCC 8585 / CBS 2359 / DSM 70799 / NBRC 1267 / NRRL Y-1140 / WM37) (Yeast) (Candida sphaerica).
